MNXR102894: PLA2 2 18 2 20 4

Reaction: (5Z,8Z,11Z,14Z)-eicosatetraenoate + Lysophosphatidylcholine (homo sapiens, C18:2) = Pchol hs 18 2 20 4 + H2O
Not balanced or not checked.
Compounds:
- (5Z,8Z,11Z,14Z)-eicosatetraenoate (MNXM1107770; chebi:32395), C20H31O2, charge -1, SMILES CCCCC/C=C\C/C=C\C/C=C\C/C=C\CCCC(=O)[O-]
- Lysophosphatidylcholine (homo sapiens, C18:2) (MNXM146584; biggM:lpchol_hs_18_2)
- Pchol hs 18 2 20 4 (MNXM147586; biggM:pchol_hs_18_2_20_4)
- H2O (WATER; mnx:WATER), H2O, charge 0, SMILES [H]O[H]

The same reaction in each source database:
- BiGG PLA2_2_18_2_20_4 (PLA2 2 18 2 20 4): H+ + Arachidonic acid + Lysophosphatidylcholine (homo sapiens, C18:2) = H2O H2O + Pchol hs 18 2 20 4[c]
